ATP:1D-myo-inositol-1,3,4-trisphosphate 6-phosphotransferase
KEGG reaction R03429

## Equation
ATP + 1D-myo-Inositol 1,3,4-trisphosphate <=> ADP + 1D-myo-Inositol 1,3,4,6-tetrakisphosphate

## Compounds
* ATP (C00002, C10H16N5O13P3)
* ADP (C00008, C10H15N5O10P2)
* 1D-myo-Inositol 1,3,4-trisphosphate (C01243, C6H15O15P3)
* 1D-myo-Inositol 1,3,4,6-tetrakisphosphate (C04477, C6H16O18P4)

## Substrate-product pairs
* ATP / ADP (RC00002)
* 1D-myo-Inositol 1,3,4-trisphosphate / 1D-myo-Inositol 1,3,4,6-tetrakisphosphate (RC00078)

## Pathways
* Inositol phosphate metabolism (map00562)
* Metabolic pathways (map01100)

## Modules
* Inositol phosphate metabolism, Ins(1,3,4)P3 => phytate (M00132)

## Enzymes
* inositol-1,3,4-trisphosphate 5/6-kinase (EC 2.7.1.159)

## Orthologs
* inositol-1,3,4-trisphosphate 5/6-kinase / inositol-tetrakisphosphate 1-kinase (ITPK1, K00913): human ITPK1; Arabidopsis AT4G08170, AT4G33770, ITPK1
* inositol-1,3,4-trisphosphate 5/6-kinase (ITPK4, K01765): Arabidopsis ITPK4

## Cross-references
* RHEA: 20943
